Reaction: 2-oxoglutarate + Apo-[carboxylase] + O2 = CO2 + succinate + (5R)-5-hydroxy-L-lysine
Not balanced or not checked.
Compounds:
- 2-oxoglutarate (MNXM1368744; chebi:16810), C5H4O5, charge -2, SMILES O=C([O-])CCC(=O)C(=O)[O-]
- Apo-[carboxylase] (MNXM729228; chebi:2777), C7H13N3O2*2, charge 0, SMILES [*]NC(=O)[C@H](CCCCN)NC([*])=O
- O2 (MNXM735438; chebi:15379), O2, charge 0, SMILES O=O
- CO2 (MNXM13; chebi:16526), CO2, charge 0, SMILES O=C=O
- succinate (MNXM25; chebi:30031), C4H4O4, charge -2, SMILES O=C([O-])CCC(=O)[O-]
- (5R)-5-hydroxy-L-lysine (MNXM730023; chebi:58357), C6H15N2O3, charge 1, SMILES [NH3+]C[C@H](O)CC[C@H]([NH3+])C(=O)[O-]

The same reaction in each source database:
- BiGG: CO2 CO2 + Succinate + Procollagen 5-hydroxy-L-lysine = 2-Oxoglutarate + O2 O2 + Procollagen L-lysine

Names: Procollagen-lysine 1, 2-oxoglutarate 5-dioxygenase; procollagen-lysine 5-dioxygenase
EC numbers: 1.14.11.4 (procollagen-lysine 5-dioxygenase)
Source identifiers: BiGG PCLYSOX
MetaNetX MNXR145919
